Reaction: 2 beta-D-glucose = D-cellobiose + H2O
Mass and charge balanced.
Compounds:
- beta-D-glucose (MNXM1364060; chebi:15903), C6H12O6, charge 0, SMILES OC[C@H]1O[C@@H](O)[C@H](O)[C@@H](O)[C@@H]1O
- D-cellobiose (MNXM726888; chebi:17057), C12H22O11, charge 0, SMILES OC[C@H]1O[C@@H](O[C@H]2[C@H](O)[C@@H](O)C(O)O[C@@H]2CO)[C@H](O)[C@@H](O)[C@@H]1O
- H2O (WATER; mnx:WATER), H2O, charge 0, SMILES [H]O[H]

The same reaction in each source database:
- KEGG: Cellobiose + H2O <=> 2 beta-D-Glucose
- ModelSEED: H2O + CELB = 2 beta-D-Glucose

Names: cellobiose glucohydrolase; R00026; beta-D-Glucoside glucohydrolase; rxn1059_r; beta-glucosidase
EC numbers: 3.2.1.21 (beta-glucosidase)
Source identifiers: KEGG R00026, ModelSEED rxn00020, ModelSEED rxn33580
MetaNetX MNXR197799
